MNXR193457: sterol 22-desaturase

Reaction: brassicasterol (MNXM1370963) + an oxidized flavin (MNXM729100) + 2 H2O (WATER) = a reduced flavin (MNXM728238) + campesterol (MNXM731577) + O2 (MNXM735438)
Not balanced or not checked.
Compounds:
- brassicasterol (MNXM1370963; chebi:3168), C28H46O, charge 0, SMILES CC(C)[C@@H](C)/C=C/[C@@H](C)[C@H]1CC[C@H]2[C@@H]3CC=C4C[C@@H](O)CC[C@]4(C)[C@H]3CC[C@]12C
- an oxidized flavin (MNXM729100; chebi:60531), C12H8N4O2*, charge -1, SMILES [*]N1C2=CC(C)=C(C)C=C2N=C2C(=O)[N-]C(=O)N=C21
- H2O (WATER; mnx:WATER), H2O, charge 0, SMILES [H]O[H]
- a reduced flavin (MNXM728238; chebi:62787), C12H11N4O2*, charge 0, SMILES [*]N1C2=CC(C)=C(C)C=C2NC2=C1NC(=O)NC2=O
- campesterol (MNXM731577; chebi:28623), C28H48O, charge 0, SMILES CC(C)[C@H](C)CC[C@@H](C)[C@H]1CC[C@H]2[C@@H]3CC=C4C[C@@H](O)CC[C@]4(C)[C@H]3CC[C@]12C
- O2 (MNXM735438; chebi:15379), O2, charge 0, SMILES O=O
EC numbers: 1.14.19.41 (sterol 22-desaturase)

The same reaction in each source database:
- MetaCyc RXN-21839: campesterol + dioxygen + a reduced [NADPH-hemoprotein reductase] => brassicasterol + 2 H2O + an oxidized [NADPH-hemoprotein reductase]
